Map: Epstein-Barr virus (EBV)
KEGG network variation map nt06165, Homo sapiens
Category: Disease view; Viral infection

[Members]
  EGF-EGFR-PI3K signaling pathway (N00033): EGF -> EGFR -> PI3K -> PIP3 -> AKT -| BAD
  EBV LMP1 to PI3K signaling pathway (N00485): LMP1 -> (TRAF3,TRAF5) -> PI3K
  EBV LMP2A to PI3K signaling pathway (N00266): LMP2A -> (LYN,SYK) -> PI3K
  Cytokine-Jak-STAT signaling pathway (N00053): Cytokine -> Receptor -> JAK -> STAT => PIM1
  EBV LMP1 to Jak-STAT signaling pathway (N00486): LMP1 -> JAK3 -> (STAT3+STAT1)
  BCR-PLCG-Calcineurin signaling pathway (N00487): IGH -> (LYN,SYK) -> (BTK,BLNK) -> PLCG2 -> IP3 -> Ca2+ -> CALM == CN -> NFAT
  EBV LMP2A to BCR signaling pathway (N00488): (LMP2A+NEDD4) -| (LYN,SYK)
  TLR1/2/4-NFKB signaling pathway (N00435): (TLR1,TLR2,TLR4) -> (TIRAP+MYD88) -> (IRAK4+IRAK1) -> (TRAF6+TAK1+TAB2) -> IKK -> NFKBIA -> NFKB => (TNF,IL6,IL12A,IL12B)
  EBV BPLF1 to TLR2/4-NFKB signaling pathway (N00466): BPLF1 -| (TRAF6+TAK1+(TAB1,TAB2))
  EBV BPLF1 to TLR2/4-NFKB signaling pathway (N00467): BPLF1 -| IKK
  EBV BPLF1 to TLR2/4-NFKB signaling pathway (N00468): BPLF1 -| NFKBIA
  RIG-I-IRF7/3 signaling pathway (N00469): RNA -> RIGI -> MAVS -> TRAF3 -> (TANK+NAP1+SINTBAD) -> (TBK1+IKBKE) -> (IRF7,IRF3) => (IFNA,IFNB1)
  EBV BGLF4 to RIG-I-like receptor signaling pathway (N00470): BGLF4 -| IRF3
  Type I IFN signaling pathway (N00150): (IFNA,IFNB1) -> (IFNAR1+IFNAR2) -> (JAK1,TYK2) -> (STAT1+STAT2+IRF9) => (IRF7,EIF2AK2)
  EBV LMP2A/2B to IFN signaling pathway (N00471): (LMP2A,LMP2B) -| (IFNAR1+IFNAR2)
  EBV LMP1 to IFN signaling pathway (N00472): LMP1 -| TYK2
  EBV BGLF4 to IFN signaling pathway (N00473): BGLF4 -| (STAT1+STAT2+IRF9)
  TNF-NFKB signaling pathway (N00151): TNF -> TNFRSF1A -> (RIPK1+TRADD+TRAF2/5) -> (TAB1/2/3+TAK1) -> IKK -> NFKBIA -> NFKB
  EBV LMP1 to NFKB signaling pathway (N00265): LMP1 -> (TRADD+TRAF6) -> (TAB1/2+TAK1) -> IKK -> NFKBIA -> NFKB
  Antigen processing and presentation by MHC class I molecules (N00363): TAP1/2 == TAPBP == (PDIA3+CALR) -> (MHCI+B2M)
  EBV BNLF2a to antigen processing and presentation by MHC class I molecules (N00479): BNLF2A -| TAP1/2
  EBV BILF1 to antigen processing and presentation by MHC class I molecules (N00480): BILF1 -| MHCI
  MDM2-p21-Cell cycle G1/S (N00066): CDKN2A -| MDM2 -| TP53 => CDKN1A -| (CCND+CDK4/6) -> RB1 // E2F
  EBV EBNA3C to cell cycle G1/S (N00483): EBNA3C -> (CCND+CDK4/6) -> RB1 // E2F
  EBV EBNA3C to cell cycle G1/S (N00484): EBNA3C -> SKP2 -> RB1 // E2F
  p27-Cell cycle G1/S (N00091): (SCF+SKP2) -| CDKN1B -| ((CCNA,CCNE)+CDK2) -> RB1 // E2F
  EBV EBNA3C to p27-Cell cycle G1/S (N00264): EBNA3C -> SKP2 -| CDKN1B -| ((CCNA,CCNE)+CDK2) -> RB1 // E2F
  EBV EBNA3C to p27-Cell cycle G1/S (N00482): EBNA3C -> ((CCNA,CCNE)+CDK2) -> RB1 // E2F
  Crosstalk between extrinsic and intrinsic apoptotic pathways (N00146): (FASLG,TNFSF10) -> (FAS,TNFRSF10B) -> FADD -> (CASP8,CASP10) -> BID -> (BAX,BAK1) -> CYCS == APAF1 -> CASP9 -> (CASP3,CASP7)
  EBV BHRF1 to crosstalk between extrinsic and intrinsic apoptotic pathways (N00477): BHRF1 -| BID
  Intrinsic apoptotic pathway (N00098): (PMAIP1,BBC3,BAD,BCL2L11) -| (BCL2,BCL2L1) -| (BAX,BAK1) -> CYCS == APAF1 -> CASP9 -> (CASP3,CASP7)
  EBV EBNA3C to intrinsic apoptotic pathway (N00262): EBNA3C -| BCL2L11
  EBV BHRF1 to intrinsic apoptotic pathway (N00474): BHRF1 -| BCL2L11
  EBV BHRF1 to intrinsic apoptotic pathway (N00475): BHRF1 -> BCL2
  EBV BARF1 to intrinsic apoptotic pathway (N00478): BARF1 -> BCL2 -| (BAX,BAK1) -> CYCS == APAF1 -> CASP9 -> CASP3
  EBV BHRF1 to intrinsic apoptotic pathway (N00476): BHRF1 -| BAK1
  EBV BZLF1 to p53-mediated transcription (N00481): BZLF1 -| TP53 => (CDKN1A,GADD45,BAX,BAK1,DDB2,POLK)
  EBV EBNA1 to p53-mediated transcription (N00223): EBNA1 -| USP7 -> TP53 => (CDKN1A,GADD45,BAX,BAK1,DDB2,POLK)
  EBV EBNA2 to RBP-Jk-mediated transcription (N00225): EBNA2 == SNW1 -> RBPJ => (LMP1,CR2,HES1,FCER2,RUNX3,MYC)
  EBV EBNALP RBP-Jk-mediated transcription (N00224): EBNALP -> EBNA2 == SNW1 -> RBPJ => LMP1
  EBV EBNA3A/3B/3C to RBP-Jk-mediated transcription (N00226): (EBNA3A,EBNA3B,EBNA3C) -| RBPJ => LMP1
  EBV EBNA3C to p53-mediated transcription (N00263): EBNA3C -> MDM2 -| TP53 => (CDKN1A,GADD45,BAX,BAK1,DDB2,POLK)

[Diseases]
  Infectious mononucleosis (H00367)
  Burkitt lymphoma (H00008)

[Cross-references]
  PATH: hsa05169
  GN: T40079
